# HCN2
Type: protein
Organism: Homo sapiens
Identifier: Q9UL51
Protein name: Potassium/sodium hyperpolarization-activated cyclic nucleotide-gated channel 2

Curated causal relations that act on it:
- SRC (Proto-oncogene tyrosine-protein kinase Src) up-regulates the activity of HCN2 by phosphorylation at Tyr476 (LDSSRRQyQEKYKQV).
  Evidence (PMID 26280531; Homo sapiens, HEK-293 cell): We identified a highly conserved tyrosine residue in the C-linker of HCN channels (Tyr476 in HCN2) that confers modulation by Src. Replacement of this tyrosine by phenylalanine in HCN2 or HCN4 abolished sensitivity to Src inhibitors. Mass spectrometry confirmed that Tyr476 is phosphorylated by Src. Our results have functional implications for HCN channel gating. Furthermore, they indicate that tyrosine phosphorylation contributes in vivo to the fine tuning of HCN channel activity.
- PRKG2 (cGMP-dependent protein kinase 2) down-regulates the activity of HCN2 by phosphorylation at Ser668 (DRIGKKNsILLHKVQ).
  Evidence (PMID 21347269; Mus musculus, brain): Here, we show for the first time that in the HCN2 channel cGMP can also exert an inhibitory effect on gating via cGMP-dependent protein kinase II (cGKII)-mediated phosphorylation.We identify the proximal C-terminus of HCN2 as binding region of cGKII and show that cGKII phosphorylates HCN2 at a specific serine residue (S641) in the C-terminal end of the CNBD. The cGKII shifts the voltage-dependence of HCN2 activation to 2-5 mV more negative voltages and, hence, counteracts the stimulatory effect of cGMP on gating.